ROOT_CORTEX
Arabidopsis thaliana, PlantGSEA

PO:0000258 root cortex

Authors: TAIR workers
Collection: PO

Genes (42):
- AGG2 (G-protein gamma subunit 2)
- TPS12 (terpenoid synthase 12)
- EXO70G1 (exocyst subunit exo70 family protein G1)
- EXO70H4 (exocyst subunit exo70 family protein H4)
- NCED3 (nine-cis-epoxycarotenoid dioxygenase 3)
- SULTR1;2 (sulfate transporter 1;2)
- ARSK1 (root-specific kinase 1)
- TIP2;3 (tonoplast intrinsic protein 2;3)
- IDD14 (indeterminate(ID)-domain 14)
- ENO1 (enolase 1)
- GAMMA-TIP (gamma tonoplast intrinsic protein)
- DUR3 (urea-proton symporter DEGRADATION OF UREA 3 (DUR3))
- HB-3
- HAK5 (high affinity K+ transporter 5)
- EXO70C2 (exocyst subunit exo70 family protein C2)
- XF1 (FAD/NAD(P)-binding oxidoreductase family protein)
- RHD1 (NAD(P)-binding Rossmann-fold superfamily protein)
- NCED2 (nine-cis-epoxycarotenoid dioxygenase 2)
- D6PK (D6 protein kinase)
- CPC (Homeodomain-like superfamily protein)
- SKP1 (S phase kinase-associated protein 1)
- OASA1 (O-acetylserine (thiol) lyase (OAS-TL) isoform A1)
- NAC3 (NAC domain containing protein 3)
- PIP5K3 (1-phosphatidylinositol-4-phosphate 5-kinase 3)
- ERD6 (Major facilitator superfamily protein)
- TIP2;2 (tonoplast intrinsic protein 2;2)
- NAXT1 (nitrate excretion transporter1)
- AT3G05150 (Major facilitator superfamily protein)
- CEP1 (Cysteine proteinases superfamily protein)
- UPS5 (ureide permease 5)
- SAM1 (S-adenosylmethionine synthetase 1)
- TPS13 (terpenoid synthase 13)
- AMT1;2 (ammonium transporter 1;2)
- AT5G42190 (E3 ubiquitin ligase SCF complex subunit SKP1/ASK1 family protein)
- IREG2 (iron regulated 2)
- TIP4;1 (tonoplast intrinsic protein 4;1)
- PCAP1 (plasma-membrane associated cation-binding protein 1)
- RD26 (NAC (No Apical Meristem) domain transcriptional regulator superfamily protein)
- KNAT3 (homeobox protein knotted-1-like 3)
- ABCB19 (ATP binding cassette subfamily B19)
- EDA39 (calmodulin-binding family protein)
- AT1G09750 (Eukaryotic aspartyl protease family protein)
